Variant: SYNE2 mutation
KEGG variant 23224v1, Homo sapiens
Type: Loss of function
Gene: SYNE2  spectrin repeat containing nuclear envelope protein 2

Variations:
mutations; OmimVar: 608442

Networks:
Cytoskeleton in muscle cells (nt06539)

Diseases:
Emery-Dreifuss muscular dystrophy (H00563)

References:
Zhang Q et al. Nesprin-1 and -2 are involved in the pathogenesis of Emery Dreifuss muscular dystrophy and are critical for nuclear envelope integrity. Hum Mol Genet 16:2816-33 (2007) doi:10.1093/hmg/ddm238
